Organism: Streptomyces avermitilis (strain ATCC 31267 / DSM 46492 / JCM 5070 / NBRC 14893 / NCIMB 12804 / NRRL 8165 / MA-4680)

Member: Flavin-dependent thymidylate synthase, gene thyX (SAV_2517), UniProt Q82K86, EC 2.1.1.148
  dUMP + (6R)-5,10-methylene-5,6,7,8-tetrahydrofolate + NADPH + H(+) = dTMP + (6S)-5,6,7,8-tetrahydrofolate + NADP(+) [RHEA:29043]
  Cofactors: FAD
  Function: Catalyzes the reductive methylation of 2'-deoxyuridine-5'-monophosphate (dUMP) to 2'-deoxythymidine-5'-monophosphate (dTMP) while utilizing 5,10-methylenetetrahydrofolate (mTHF) as the methyl donor, and NADPH and FADH(2) as the reductant.
  Evidence for the pathway: by sequence model

Pathway: dTTP biosynthesis (pyrimidine metabolism) in Streptomyces avermitilis (strain ATCC 31267 / DSM 46492 / JCM 5070 / NBRC 14893 / NCIMB 12804 / NRRL 8165 / MA-4680).
